SRSF1 (Homo sapiens): relations recorded in Comparative Toxicogenomics Database
Pathway Commons computed the links between genes from records about chemicals. Many just mean that two genes share a chemical or a treatment in the cited papers.

SRSF1 changes the state of IL1B [PMID 29642561, 35568131]; TP53 [PMID 25195822].
SRSF1 controls expression of BAX [PMID 25195822]; CDKN1A [PMID 25195822]; TP53 [PMID 25195822]; VEGFA [PMID 35568131].
SRSF1 has its expression controlled by SRPK1.
SRSF1 has its state changed by AQP7 [PMID 11972053, 32406909]; AQP9 [PMID 11972053, 19341753, 32406909]; AS3MT [PMID 28537708, 32406909]; ATOX1 [PMID 15359738, 32278528]; ATP7A [PMID 11350187, 14985339, 15359738, 15467011, 15923132, 21336677 and 5 more]; ATP7B [PMID 15359738, 16549536, 24368744, 24522273, 32278528]; CLDN3 [PMID 15359738, 23053666]; CLDN4 [PMID 15359738, 23053666]; CTSL [PMID 23968587, 32406909]; GSTO1 [PMID 16930657, 32406909]; MTHFR [PMID 15359738, 24583748]; OGA; PNP [PMID 12928150, 19248796, 32406909]; SCO1 [PMID 15359738, 21563821]; SCO2 [PMID 15359738, 21563821, 23345593]; SELENBP1 [PMID 15359738, 23720494]; SLC31A1 [PMID 15359738, 25594011, 32278528]; SLC31A2 [PMID 15359738, 24522273]; SLCO1B1 [PMID 16479312, 32406909]; SMIM1 [PMID 15359738, 23720494].
SRSF1 is affected by 14-Deoxy-11,12-didehydroandrographolide [PMID 22101062]; 17beta-estradiol [PMID 16514628, 19167446]; 2,4-dibromophenyl 2,4,6-tribromophenyl ether [PMID 31675489]; 3',5'-cyclic UMP; 4,4'-sulfonyldiphenol [PMID 34186270]; AM-251 [PMID 16500647]; Bisphenol B [PMID 34186270]; CGP 52608 [PMID 28238834]; Copper [PMID 20971185]; Enterolactone [PMID 19167446]; FR900359 [PMID 37730182]; Lactic Acid [PMID 30851411]; N-nitrosodimethylamine [PMID 17547211]; Selenium [PMID 19244175]; acrolein [PMID 32699268]; afimoxifene [PMID 16514628]; aflatoxin B1 [PMID 21641981]; all-trans-retinoic acid [PMID 23724009]; alpha-pinene [PMID 32699268]; antimony(0) [PMID 17547211]; aristolochic acid A [PMID 33212167]; arsenite(3-) [PMID 32406909]; benzo[a]pyrene [PMID 27901495]; biochanin A [PMID 12111696]; bisphenol A [PMID 25181051, 33221593, 34186270, 34947998, 36232920].
SRSF1 is affected by bortezomib [PMID 20977926]; butanal [PMID 26079696]; cadmium atom [PMID 35301059]; caffeine [PMID 11793227]; carbamazepine [PMID 25979313]; ceramide [PMID 25195822]; cisplatin [PMID 33545341]; cobalt dichloride [PMID 17553155, 19320972, 19376846]; coumarin [PMID 35688186]; coumestrol [PMID 19167446]; curcumin [PMID 17999991]; cyclosporin A [PMID 25562108]; diallyl trisulfide [PMID 16344271]; dipotassium bis[mu-tartrato(4-)]diantimonate(2-) trihydrate [PMID 17547211]; disodium selenite [PMID 18175754]; doxorubicin [PMID 29803840]; enzyme inhibitor [PMID 23301498]; ethyl methanesulfonate [PMID 23649840]; folic acid [PMID 21867686]; formaldehyde [PMID 23649840]; fulvestrant [PMID 16514628]; hydrogen peroxide [PMID 20044591]; ivermectin [PMID 32959892]; leflunomide [PMID 28988120]; methyl methanesulfonate [PMID 23649840].
SRSF1 is affected by methylmercury chloride [PMID 28001369]; methylparaben [PMID 31745603]; ozone [PMID 32699268]; paracetamol [PMID 11793227, 21420995, 33387578]; paraquat [PMID 23613995]; perfluorooctanoic acid [PMID 26879310]; phenol [PMID 17547211]; piroxicam [PMID 21858171]; polycyclic arene [PMID 22579512]; protein kinase inhibitor [PMID 35568131]; quercetin [PMID 21632981]; raloxifene hydrochloride [PMID 16514628]; ribonucleotide; sodium arsenite [PMID 34032870]; sunitinib [PMID 31533062]; thioacetamide [PMID 11793227]; trichostatin A [PMID 24935251]; valproic acid [PMID 23179753, 24935251, 26272509, 27188386, 28001369]; volatile organic compound [PMID 32699268].
SRSF1 is in a complex with G3BP1; RORA.